Curated chemical-gene interactions, Comparative Toxicogenomics Database
Organism: organism not stated

Interactions in context:
- the compound binds to and results in increased activity of P2RX1 protein (PMID 17728465)
- the compound binds to and results in increased activity of P2RX2 protein (PMID 17728465)
- the compound binds to and results in increased activity of P2RX7 protein (PMID 15914640, 17728465, 21320518)

Compound: 3'-O-(4-benzoyl)benzoyladenosine 5'-triphosphate (MeSH C033901)
